Automatic matches of the figure's words to Homo sapiens gene names (unchecked): GPX4, SLC7A11, ACSL4, CGAS, CXCL10

Caption: The schematic diagram explains the mechanism underlying by which SP protects against colitis. SP improves intestinal mucosal integrity, which was associated with inhibiting mtDNA-cGAS-STING signaling or directly repressing the STING pathway to attenuate inflammatory response and ferroptosis process, alleviating intestinal damage in an NK1R-dependent manner. The figure was drawn by Figdraw
Paper: Neuropeptide substance P attenuates colitis by suppressing inflammation and ferroptosis via the cGAS-STING signaling pathway. Jing Lan, et al. Int J Biol Sci. 2024;20(7). PMC11077368, F11
Pathway figure: Schematic diagram explains the mechanism underlying by which SP protects against colitis
